A pathway curated in 206 organisms.

Sub-pathway: CDP-diacylglycerol from sn-glycerol 3-phosphate
Step 1 of 3:
- Glycerol-3-phosphate acyltransferase (EC 2.3.1.15), 140 proteins: sn-glycerol 3-phosphate + an acyl-CoA = a 1-acyl-sn-glycero-3-phosphate + CoA
- Glycerol-3-phosphate acyltransferase, chloroplastic (EC 2.3.1.15), 6 proteins: sn-glycerol 3-phosphate + an acyl-CoA = a 1-acyl-sn-glycero-3-phosphate + CoA
- Glycerol-3-phosphate acyltransferase 3 (EC 2.3.1.15, 2.3.1.51), 6 proteins: sn-glycerol 3-phosphate + an acyl-CoA = a 1-acyl-sn-glycero-3-phosphate + CoA; a 1-acyl-sn-glycero-3-phosphate + an acyl-CoA = a 1,2-diacyl-sn-glycero-3-phosphate + CoA; dodecanoyl-CoA + sn-glycerol 3-phosphate = 1-dodecanoyl-sn-glycerol 3-phosphate + CoA; sn-glycerol 3-phosphate + hexadecanoyl-CoA = 1-hexadecanoyl-sn-glycero-3-phosphate + CoA; sn-glycerol 3-phosphate + (9Z)-octadecenoyl-CoA = 1-(9Z-octadecenoyl)-sn-glycero-3-phosphate + CoA; (9Z,12Z)-octadecadienoyl-CoA + sn-glycerol 3-phosphate = 1-(9Z,12Z)-octadecadienoyl-sn-glycero-3-phosphate + CoA; 1-tetradecanoyl-sn-glycerol 3-phosphate + (9Z)-octadecenoyl-CoA = 1-tetradecanoyl-2-(9Z)-octadecenoyl-sn-glycero-3-phosphate + CoA; 1-hexadecanoyl-sn-glycero-3-phosphate + (9Z)-octadecenoyl-CoA = 1-hexadecanoyl-2-(9Z-octadecenoyl)-sn-glycero-3-phosphate + CoA; 1-(9Z-octadecenoyl)-sn-glycero-3-phosphate + (9Z)-octadecenoyl-CoA = 1,2-di-(9Z-octadecenoyl)-sn-glycero-3-phosphate + CoA; 1-(6Z,9Z,12Z-octadecatrienoyl)-sn-glycero-3-phosphate + (9Z)-octadecenoyl-CoA = (6Z,9Z,12Z)-octadecatrienoyl-2-(9Z)-octadecenoyl-sn-glycero-3-phosphate + CoA; 1-(9Z,12Z,15Z)-octadecatrienoyl-sn-glycero-3-phosphate + (9Z)-octadecenoyl-CoA = 1-(9Z,12Z,15Z)-octadecatrienoyl-2-(9Z)-octadecenoyl-sn-glycero-3-phosphate + CoA; 1-(9Z-octadecenoyl)-sn-glycero-3-phosphate + tetradecanoyl-CoA = 1-(9Z)-octadecenoyl-2-tetradecanoyl-sn-glycero-3-phosphate + CoA; 1-(9Z-octadecenoyl)-sn-glycero-3-phosphate + hexadecanoyl-CoA = 1-(9Z)-octadecenoyl-2-hexadecanoyl-sn-glycero-3-phosphate + CoA; 1-(9Z-octadecenoyl)-sn-glycero-3-phosphate + octadecanoyl-CoA = 1-(9Z-octadecenoyl)-2-octadecanoyl-sn-glycero-3-phosphate + CoA; 1-(9Z-octadecenoyl)-sn-glycero-3-phosphate + (9Z,12Z)-octadecadienoyl-CoA = 1-(9Z)-octadecenoyl-2-(9Z,12Z)-octadecadienoyl-sn-glycero-3-phosphate + CoA; 1-(5Z,8Z,11Z,14Z-eicosatetraenoyl)-sn-glycero-3-phosphate + (9Z)-octadecenoyl-CoA = 1-(5Z,8Z,11Z,14Z)-eicosatetraenoyl-2-(9Z)-octadecenoyl-sn-glycero-3-phosphate + CoA
- Glycerol-3-phosphate acyltransferase 1, mitochondrial (EC 2.3.1.15), 5 proteins: sn-glycerol 3-phosphate + an acyl-CoA = a 1-acyl-sn-glycero-3-phosphate + CoA; (9Z,12Z)-octadecadienoyl-CoA + sn-glycerol 3-phosphate = 1-(9Z,12Z)-octadecadienoyl-sn-glycero-3-phosphate + CoA; sn-glycerol 3-phosphate + (9Z)-octadecenoyl-CoA = 1-(9Z-octadecenoyl)-sn-glycero-3-phosphate + CoA; sn-glycerol 3-phosphate + octadecanoyl-CoA = 1-octadecanoyl-sn-glycero-3-phosphate + CoA; sn-glycerol 3-phosphate + hexadecanoyl-CoA = 1-hexadecanoyl-sn-glycero-3-phosphate + CoA; dodecanoyl-CoA + sn-glycerol 3-phosphate = 1-dodecanoyl-sn-glycerol 3-phosphate + CoA; 1-acyl-sn-glycero-3-phospho-(1'-sn-glycerol) + an acyl-CoA = a 1,2-diacyl-sn-glycero-3-phospho-(1'-sn-glycerol) + CoA
- Glycerol-3-phosphate acyltransferase 4 (EC 2.3.1.15), 4 proteins: sn-glycerol 3-phosphate + an acyl-CoA = a 1-acyl-sn-glycero-3-phosphate + CoA; dodecanoyl-CoA + sn-glycerol 3-phosphate = 1-dodecanoyl-sn-glycerol 3-phosphate + CoA; sn-glycerol 3-phosphate + hexadecanoyl-CoA = 1-hexadecanoyl-sn-glycero-3-phosphate + CoA; sn-glycerol 3-phosphate + octadecanoyl-CoA = 1-octadecanoyl-sn-glycero-3-phosphate + CoA; sn-glycerol 3-phosphate + (9Z)-octadecenoyl-CoA = 1-(9Z-octadecenoyl)-sn-glycero-3-phosphate + CoA; (9Z,12Z)-octadecadienoyl-CoA + sn-glycerol 3-phosphate = 1-(9Z,12Z)-octadecadienoyl-sn-glycero-3-phosphate + CoA
- Glycerol-3-phosphate acyltransferase 2, mitochondrial (EC 2.3.1.15, 2.3.1.51), 3 proteins: sn-glycerol 3-phosphate + an acyl-CoA = a 1-acyl-sn-glycero-3-phosphate + CoA; a 1-acyl-sn-glycero-3-phosphate + an acyl-CoA = a 1,2-diacyl-sn-glycero-3-phosphate + CoA; 1-(9Z-octadecenoyl)-sn-glycero-3-phosphate + (9Z)-octadecenoyl-CoA = 1,2-di-(9Z-octadecenoyl)-sn-glycero-3-phosphate + CoA; 1-(9Z-octadecenoyl)-sn-glycero-3-phosphate + (5Z,8Z,11Z,14Z)-eicosatetraenoyl-CoA = 1-(9Z)-octadecenoyl-2-(5Z,8Z,11Z,14Z)-eicosatetraenoyl-sn-glycero-3-phosphate + CoA; (5Z,8Z,11Z,14Z)-eicosatetraenoyl-CoA + sn-glycerol 3-phosphate = 1-(5Z,8Z,11Z,14Z-eicosatetraenoyl)-sn-glycero-3-phosphate + CoA
- Glycerol-3-phosphate acyltransferase 1 (EC 2.3.1.15), 1 protein: sn-glycerol 3-phosphate + an acyl-CoA = a 1-acyl-sn-glycero-3-phosphate + CoA
- Probable glycerol-3-phosphate acyltransferase 2 (EC 2.3.1.15), 1 protein: sn-glycerol 3-phosphate + an acyl-CoA = a 1-acyl-sn-glycero-3-phosphate + CoA
- Probable glycerol-3-phosphate acyltransferase 3 (EC 2.3.1.15), 1 protein: sn-glycerol 3-phosphate + an acyl-CoA = a 1-acyl-sn-glycero-3-phosphate + CoA
- Glycerol-3-phosphate acyltransferase 5 (EC 2.3.1.15), 1 protein: sn-glycerol 3-phosphate + an acyl-CoA = a 1-acyl-sn-glycero-3-phosphate + CoA
- Glycerol-3-phosphate acyltransferase 7 (EC 2.3.1.15), 1 protein: sn-glycerol 3-phosphate + an acyl-CoA = a 1-acyl-sn-glycero-3-phosphate + CoA
- Probable glycerol-3-phosphate acyltransferase 8 (EC 2.3.1.15), 1 protein: sn-glycerol 3-phosphate + an acyl-CoA = a 1-acyl-sn-glycero-3-phosphate + CoA
- Glycerol-3-phosphate O-acyltransferase 2 (EC 2.3.1.15, 2.3.1.42), 1 protein: sn-glycerol 3-phosphate + an acyl-CoA = a 1-acyl-sn-glycero-3-phosphate + CoA; dihydroxyacetone phosphate + an acyl-CoA = a 1-acylglycerone 3-phosphate + CoA; sn-glycerol 3-phosphate + hexadecanoyl-CoA = 1-hexadecanoyl-sn-glycero-3-phosphate + CoA; (9Z)-hexadecenoyl-CoA + sn-glycerol 3-phosphate = 1-(9Z-hexadecenoyl)-sn-glycero-3-phosphate + CoA; sn-glycerol 3-phosphate + octadecanoyl-CoA = 1-octadecanoyl-sn-glycero-3-phosphate + CoA; sn-glycerol 3-phosphate + (9Z)-octadecenoyl-CoA = 1-(9Z-octadecenoyl)-sn-glycero-3-phosphate + CoA
- Glycerol-3-phosphate O-acyltransferase 1 (EC 2.3.1.15, 2.3.1.42), 1 protein: sn-glycerol 3-phosphate + an acyl-CoA = a 1-acyl-sn-glycero-3-phosphate + CoA; dihydroxyacetone phosphate + an acyl-CoA = a 1-acylglycerone 3-phosphate + CoA; sn-glycerol 3-phosphate + hexadecanoyl-CoA = 1-hexadecanoyl-sn-glycero-3-phosphate + CoA; (9Z)-hexadecenoyl-CoA + sn-glycerol 3-phosphate = 1-(9Z-hexadecenoyl)-sn-glycero-3-phosphate + CoA; sn-glycerol 3-phosphate + octadecanoyl-CoA = 1-octadecanoyl-sn-glycero-3-phosphate + CoA; sn-glycerol 3-phosphate + (9Z)-octadecenoyl-CoA = 1-(9Z-octadecenoyl)-sn-glycero-3-phosphate + CoA
- Probable glycerol-3-phosphate acyltransferase, mitochondrial (EC 2.3.1.15), 1 protein: sn-glycerol 3-phosphate + an acyl-CoA = a 1-acyl-sn-glycero-3-phosphate + CoA
- Glycerol-3-phosphate acyltransferase ATS11, chloroplastic (EC 2.3.1.15, 2.3.1.n5), 1 protein: a fatty acyl-[ACP] + sn-glycerol 3-phosphate = a 1-acyl-sn-glycero-3-phosphate + holo-[ACP]; sn-glycerol 3-phosphate + an acyl-CoA = a 1-acyl-sn-glycero-3-phosphate + CoA
- Glycerol-3-phosphate acyltransferase ATS12, chloroplastic (EC 2.3.1.15, 2.3.1.n5), 1 protein: a fatty acyl-[ACP] + sn-glycerol 3-phosphate = a 1-acyl-sn-glycero-3-phosphate + holo-[ACP]; sn-glycerol 3-phosphate + an acyl-CoA = a 1-acyl-sn-glycero-3-phosphate + CoA
- Glycerol-3-phosphate acyltransferase 3-like (EC 2.3.1.15, 2.3.1.51), 1 protein: sn-glycerol 3-phosphate + an acyl-CoA = a 1-acyl-sn-glycero-3-phosphate + CoA; a 1-acyl-sn-glycero-3-phosphate + an acyl-CoA = a 1,2-diacyl-sn-glycero-3-phosphate + CoA
Step 2 of 3:
- 1-acyl-sn-glycerol-3-phosphate acyltransferase (EC 2.3.1.51), 12 proteins: a 1-acyl-sn-glycero-3-phosphate + an acyl-CoA = a 1,2-diacyl-sn-glycero-3-phosphate + CoA
- 1-acyl-sn-glycerol-3-phosphate acyltransferase delta (EC 2.3.1.51), 6 proteins: a 1-acyl-sn-glycero-3-phosphate + an acyl-CoA = a 1,2-diacyl-sn-glycero-3-phosphate + CoA; (4Z,7Z,10Z,13Z,16Z,19Z)-docosahexaenoyl-CoA + 1-hexadecanoyl-sn-glycero-3-phosphate = 1-hexadecanoyl-2-(4Z,7Z,10Z,13Z,16Z,19Z-docosahexaenoyl)-sn-glycero-3-phosphate + CoA; 1-octadecanoyl-sn-glycero-3-phosphate + (9Z,12Z)-octadecadienoyl-CoA = 1-octadecanoyl-2-(9Z,12Z-octadecadienoyl)-sn-glycero-3-phosphate + CoA; 1-octadecanoyl-sn-glycero-3-phosphate + (4Z,7Z,10Z,13Z,16Z,19Z)-docosahexaenoyl-CoA = 1-octadecanoyl-2-(4Z,7Z,10Z,13Z,16Z,19Z-docosahexaenoyl)-sn-glycero-3-phosphate + CoA; (4Z,7Z,10Z,13Z,16Z,19Z)-docosahexaenoyl-CoA + 1-(9Z-octadecenoyl)-sn-glycero-3-phosphate = 1-(9Z-octadecenoyl)-2-(4Z,7Z,10Z,13Z,16Z,19Z-docosahexaenoyl)-sn-glycero-3-phosphate + CoA
- 1-acyl-sn-glycerol-3-phosphate acyltransferase alpha (EC 2.3.1.51), 4 proteins: a 1-acyl-sn-glycero-3-phosphate + an acyl-CoA = a 1,2-diacyl-sn-glycero-3-phosphate + CoA; 1-(9Z-octadecenoyl)-sn-glycero-3-phosphate + (9Z)-octadecenoyl-CoA = 1,2-di-(9Z-octadecenoyl)-sn-glycero-3-phosphate + CoA; 1-(9Z-octadecenoyl)-sn-glycero-3-phosphate + hexadecanoyl-CoA = 1-(9Z)-octadecenoyl-2-hexadecanoyl-sn-glycero-3-phosphate + CoA; heptadecanoyl-CoA + 1-(9Z-octadecenoyl)-sn-glycero-3-phosphate = 1-(9Z)-octadecenoyl-2-heptadecanoyl-sn-glycero-3-phosphate + CoA; 1-(9Z-octadecenoyl)-sn-glycero-3-phosphate + octadecanoyl-CoA = 1-(9Z-octadecenoyl)-2-octadecanoyl-sn-glycero-3-phosphate + CoA; 1-(9Z-octadecenoyl)-sn-glycero-3-phosphate + (9Z,12Z)-octadecadienoyl-CoA = 1-(9Z)-octadecenoyl-2-(9Z,12Z)-octadecadienoyl-sn-glycero-3-phosphate + CoA; 1-(9Z-octadecenoyl)-sn-glycero-3-phosphate + tetradecanoyl-CoA = 1-(9Z)-octadecenoyl-2-tetradecanoyl-sn-glycero-3-phosphate + CoA; pentadecanoyl-CoA + 1-(9Z-octadecenoyl)-sn-glycero-3-phosphate = 1-(9Z)-octadecenoyl-2-pentadecanoyl-sn-glycero-3-phosphate + CoA; 1-hexadecanoyl-sn-glycero-3-phosphate + (9Z)-octadecenoyl-CoA = 1-hexadecanoyl-2-(9Z-octadecenoyl)-sn-glycero-3-phosphate + CoA; 1-(9Z,12Z,15Z)-octadecatrienoyl-sn-glycero-3-phosphate + (9Z)-octadecenoyl-CoA = 1-(9Z,12Z,15Z)-octadecatrienoyl-2-(9Z)-octadecenoyl-sn-glycero-3-phosphate + CoA; 1-(6Z,9Z,12Z-octadecatrienoyl)-sn-glycero-3-phosphate + (9Z)-octadecenoyl-CoA = (6Z,9Z,12Z)-octadecatrienoyl-2-(9Z)-octadecenoyl-sn-glycero-3-phosphate + CoA; 1-eicosanoyl-sn-glycero-3-phosphate + (9Z)-octadecenoyl-CoA = 1-eicosanoyl-2-(9Z)-octadecenoyl-sn-glycero-3-phosphate + CoA; 1-tetradecanoyl-sn-glycerol 3-phosphate + (9Z)-octadecenoyl-CoA = 1-tetradecanoyl-2-(9Z)-octadecenoyl-sn-glycero-3-phosphate + CoA; 1-(9Z-octadecenoyl)-sn-glycero-3-phosphate + (5Z,8Z,11Z,14Z)-eicosatetraenoyl-CoA = 1-(9Z)-octadecenoyl-2-(5Z,8Z,11Z,14Z)-eicosatetraenoyl-sn-glycero-3-phosphate + CoA; 1-(9Z-octadecenoyl)-sn-glycero-3-phosphate + dodecanoyl-CoA = 1-(9Z)-octadecenoyl-2-dodecanoyl-sn-glycero-3-phosphate + CoA; (6Z)-octadecenoyl-CoA + 1-(9Z-octadecenoyl)-sn-glycero-3-phosphate = 1-(9Z)-octadecenoyl-2-(6Z)-octadecenoyl-sn-glycero-3-phosphate + CoA; (11Z)-octadecenoyl-CoA + 1-(9Z-octadecenoyl)-sn-glycero-3-phosphate = 1-(9Z)-octadecenoyl-2-(11Z)-octadecenoyl-sn-glycero-3-phosphate + CoA; (9Z)-hexadecenoyl-CoA + 1-(9Z-octadecenoyl)-sn-glycero-3-phosphate = 1-(9Z-octadecenoyl)-2-(9Z-hexadecenoyl)-sn-glycero-3-phosphate + CoA
- Lysocardiolipin acyltransferase 1 (EC 2.3.1.-, 2.3.1.51), 4 proteins: a 1-acyl-sn-glycero-3-phosphate + an acyl-CoA = a 1,2-diacyl-sn-glycero-3-phosphate + CoA; a 1-acyl-sn-glycero-3-phospho-(1D-myo-inositol) + an acyl-CoA = a 1,2-diacyl-sn-glycero-3-phospho-(1D-myo-inositol) + CoA; 1-acyl-sn-glycero-3-phospho-(1'-sn-glycerol) + an acyl-CoA = a 1,2-diacyl-sn-glycero-3-phospho-(1'-sn-glycerol) + CoA; 1-hexadecanoyl-sn-glycero-3-phosphate + (9Z)-octadecenoyl-CoA = 1-hexadecanoyl-2-(9Z-octadecenoyl)-sn-glycero-3-phosphate + CoA; 1-(9Z-octadecenoyl)-sn-glycero-3-phosphate + (9Z)-octadecenoyl-CoA = 1,2-di-(9Z-octadecenoyl)-sn-glycero-3-phosphate + CoA; 1-(9Z,12Z)-octadecadienoyl-sn-glycero-3-phosphate + (9Z)-octadecenoyl-CoA = 1-(9Z,12Z)-octadecadienoyl-2-(9Z)-octadecenoyl-sn-glycero-3-phosphate + CoA; 1-(9Z,12Z,15Z)-octadecatrienoyl-sn-glycero-3-phosphate + (9Z)-octadecenoyl-CoA = 1-(9Z,12Z,15Z)-octadecatrienoyl-2-(9Z)-octadecenoyl-sn-glycero-3-phosphate + CoA; 1-(9Z-octadecenoyl)-sn-glycero-3-phosphate + hexadecanoyl-CoA = 1-(9Z)-octadecenoyl-2-hexadecanoyl-sn-glycero-3-phosphate + CoA; 1-(9Z-octadecenoyl)-sn-glycero-3-phosphate + octadecanoyl-CoA = 1-(9Z-octadecenoyl)-2-octadecanoyl-sn-glycero-3-phosphate + CoA; 1-acyl-sn-glycero-3-phospho-(1'-sn-glycerol) + (9Z)-octadecenoyl-CoA = 1-acyl-2-(9Z-octadecenoyl)-sn-glycero-3-phospho-(1'-sn-glycerol) + CoA; a 1-acyl-sn-glycero-3-phospho-(1D-myo-inositol) + (9Z)-octadecenoyl-CoA = a 1-acyl-2-(9Z-octadecenoyl)-sn-glycero-3-phospho-(1D-myo-inositol) + CoA; 1-hexadecanoyl-sn-glycero-3-phospho-(1D-myo-inositol) + hexadecanoyl-CoA = 1,2-dihexadecanoyl-sn-glycero-3-phospho-(1D-myo-inositol) + CoA; 1-hexadecanoyl-sn-glycero-3-phospho-(1D-myo-inositol) + octadecanoyl-CoA = 1-hexadecanoyl-2-octadecanoyl-sn-glycero-3-phospho-(1D-myo-inositol) + CoA; 1-hexadecanoyl-sn-glycero-3-phospho-(1D-myo-inositol) + (9Z)-octadecenoyl-CoA = 1-hexadecanoyl-2-(9Z-octadecenoyl)-sn-glycero-3-phospho-(1D-myo-inositol) + CoA; 1-hexadecanoyl-sn-glycero-3-phospho-(1D-myo-inositol) + (9Z,12Z)-octadecadienoyl-CoA = 1-hexadecanoyl-2-(9Z,12Z-octadecadienoyl)-sn-glycero-3-phospho-(1D-myo-inositol) + CoA; 1-hexadecanoyl-sn-glycero-3-phospho-(1D-myo-inositol) + (5Z,8Z,11Z,14Z)-eicosatetraenoyl-CoA = 1-hexadecanoyl-2-(5Z,8Z,11Z,14Z-eicosatetraenoyl)-sn-glycero-3-phospho-D-myo-inositol + CoA; 1-hexadecanoyl-sn-glycero-3-phospho-(1'-sn-glycerol) + hexadecanoyl-CoA = 1,2-dihexadecanoyl-sn-glycero-3-phospho-(1'-sn-glycerol) + CoA; 1-hexadecanoyl-sn-glycero-3-phospho-(1'-sn-glycerol) + octadecanoyl-CoA = 1-hexadecanoyl-2-octadecanoyl-sn-glycero-3-phospho-(1'-sn-glycerol) + CoA; 1-hexadecanoyl-sn-glycero-3-phospho-(1'-sn-glycerol) + (9Z)-octadecenoyl-CoA = 1-hexadecanoyl-2-(9Z-octadecenoyl)-sn-glycero-3-phospho-(1'-sn-glycerol) + CoA; 1-hexadecanoyl-sn-glycero-3-phospho-(1'-sn-glycerol) + (9Z,12Z)-octadecadienoyl-CoA = 1-hexadecanoyl-2-(9Z,12Z-octadecadienoyl)-sn-glycero-3-phospho-(1'-sn-glycerol) + CoA; 1-tetradecanoyl-sn-glycero-3-phospho-(1'-sn-glycerol) + (9Z)-octadecenoyl-CoA = 1-tetradecanoyl-2-(9Z-octadecenoyl)-sn-glycero-3-phospho-(1'-sn-glycerol) + CoA; 1-octadecanoyl-sn-glycero-3-phospho-(1'-sn-glycerol) + (9Z)-octadecenoyl-CoA = 1-octadecanoyl-2-(9Z-octadecenoyl)-sn-glycero-3-phospho-(1'-sn-glycerol) + CoA; 1-(9Z-octadecenoyl)-sn-glycero-3-phospho-(1'-sn-glycerol) + (9Z)-octadecenoyl-CoA = 1,2-di-(9Z-octadecenoyl)-sn-glycero-3-phospho-(1'-sn-glycerol) + CoA; 1-hexadecanoyl-sn-glycero-3-phospho-(1D-myo-inositol) + dodecanoyl-CoA = 1-hexadecanoyl-2-dodecanoyl-sn-glycero-3-phospho-(1D-myo-inositol) + CoA; 1',3'-bis-[1-acyl-sn-glycero-3-phospho]-glycerol + (9Z)-octadecenoyl-CoA = 1'-[1-acyl-2-(9Z)-octadecenoyl-sn-glycero-3-phospho],3'-[1-acyl,2-hydroxy-sn-glycero-3-phospho]-glycerol + CoA; 1'-[1,2-diacyl-sn-glycero-3-phospho],3'-[1-acyl-sn-glycero-3-phospho]-glycerol + (9Z)-octadecenoyl-CoA = 1'-[1,2-diacyl-sn-glycero-3-phospho],3'-[1-acyl,2-(9Z)-octadecenoyl-sn-glycero-3-phospho]-glycerol + CoA; 1'-[1,2-diacyl-sn-glycero-3-phospho],3'-[1-acyl-sn-glycero-3-phospho]-glycerol + (9Z,12Z)-octadecadienoyl-CoA = 1'-[1,2-diacyl-sn-glycero-3-phospho],3'-[1-acyl,2-(9Z,12Z)-octadecadienoyl-sn-glycero-3-phospho]-glycerol + CoA; 1'-[1,2-diacyl-sn-glycero-3-phospho],3'-[1-acyl-sn-glycero-3-phospho]-glycerol + dodecanoyl-CoA = 1'-[1,2-diacyl-sn-glycero-3-phospho],3'-[1-acyl,2-dodecanoyl-sn-glycero-3-phospho]-glycerol + CoA; 1',3'-bis-[1-acyl-sn-glycero-3-phospho]-glycerol + dodecanoyl-CoA = 1'-[1-acyl-2-dodecanoyl-sn-glycero-3-phospho],3'-[1-acyl,2-hydroxy-sn-glycero-3-phospho]-glycerol + CoA; a 1-acyl-sn-glycero-3-phosphate + (9Z)-octadecenoyl-CoA = a 1-acyl-2-(9Z-octadecenoyl)-sn-glycero-3-phosphate + CoA; 1',3'-bis-[1-acyl-sn-glycero-3-phospho]-glycerol + (9Z,12Z)-octadecadienoyl-CoA = 1'-[1-acyl-2-(9Z,12Z)-octadecadienoyl-sn-glycero-3-phospho],3'-[1-acyl,2-hydroxy-sn-glycero-3-phospho]-glycerol + CoA; 1',3'-bis-[1-acyl-sn-glycero-3-phospho]-glycerol + hexadecanoyl-CoA = 1'-[1-acyl-2-hexadecanoyl-sn-glycero-3-phospho],3'-[1-acyl,2-hydroxy-sn-glycero-3-phospho]-glycerol + CoA; 1',3'-bis-[1-acyl-sn-glycero-3-phospho]-glycerol + octadecanoyl-CoA = 1'-[1-acyl-2-octadecanoyl-sn-glycero-3-phospho],3'-[1-acyl,2-hydroxy-sn-glycero-3-phospho]-glycerol + CoA; 1'-[1,2-diacyl-sn-glycero-3-phospho],3'-[1-acyl-sn-glycero-3-phospho]-glycerol + octanoyl-CoA = 1'-[1,2-diacyl-sn-glycero-3-phospho],3'-[1-acyl,2-octanoyl-sn-glycero-3-phospho]-glycerol + CoA; 1',3'-bis-[1-acyl-sn-glycero-3-phospho]-glycerol + octanoyl-CoA = 1'-[1-acyl-2-octanoyl-sn-glycero-3-phospho],3'-[1-acyl,2-hydroxy-sn-glycero-3-phospho]-glycerol + CoA; 1'-[1,2-diacyl-sn-glycero-3-phospho],3'-[1-acyl-sn-glycero-3-phospho]-glycerol + hexadecanoyl-CoA = 1'-[1,2-diacyl-sn-glycero-3-phospho],3'-[1-acyl,2-hexadecanoyl-sn-glycero-3-phospho]-glycerol + CoA; 1'-[1,2-diacyl-sn-glycero-3-phospho],3'-[1-acyl-sn-glycero-3-phospho]-glycerol + (5Z,8Z,11Z,14Z)-eicosatetraenoyl-CoA = 1'-[1,2-diacyl-sn-glycero-3-phospho],3'-[1-acyl,2-(5Z,8Z,11Z,14Z)-eicosatetraenoyl-sn-glycero-3-phospho]-glycerol + CoA; 1',3'-bis-[1-acyl-sn-glycero-3-phospho]-glycerol + (5Z,8Z,11Z,14Z)-eicosatetraenoyl-CoA = 1'-[1-acyl-2-(5Z,8Z,11Z,14Z)-eicosatetraenoyl-sn-glycero-3-phospho],3'-[1-acyl,2-hydroxy-sn-glycero-3-phospho]-glycerol + CoA; a 1-acyl-sn-glycero-3-phospho-(1D-myo-inositol) + octadecanoyl-CoA = a 1-acyl-2-octadecanoyl-sn-glycero-3-phospho-(1D-myo-inositol) + CoA; a 2-acyl-sn-glycero-3-phospho-D-myo-inositol + octadecanoyl-CoA = 1-octadecanoyl-2-acyl-sn-glycero-3-phospho-1D-myo-inositol + CoA
- 1-acyl-sn-glycerol-3-phosphate acyltransferase 2 (EC 2.3.1.51), 3 proteins: a 1-acyl-sn-glycero-3-phosphate + an acyl-CoA = a 1,2-diacyl-sn-glycero-3-phosphate + CoA
- 1-acyl-sn-glycerol-3-phosphate acyltransferase gamma (EC 2.3.1.51), 3 proteins: a 1-acyl-sn-glycero-3-phosphate + an acyl-CoA = a 1,2-diacyl-sn-glycero-3-phosphate + CoA; pentadecanoyl-CoA + 1-(9Z-octadecenoyl)-sn-glycero-3-phosphate = 1-(9Z)-octadecenoyl-2-pentadecanoyl-sn-glycero-3-phosphate + CoA; heptadecanoyl-CoA + 1-(9Z-octadecenoyl)-sn-glycero-3-phosphate = 1-(9Z)-octadecenoyl-2-heptadecanoyl-sn-glycero-3-phosphate + CoA; 1-(9Z-octadecenoyl)-sn-glycero-3-phosphate + octadecanoyl-CoA = 1-(9Z-octadecenoyl)-2-octadecanoyl-sn-glycero-3-phosphate + CoA; nonadecanoyl-CoA + 1-(9Z-octadecenoyl)-sn-glycero-3-phosphate = 1-(9Z)-octadecenoyl-2-nonadecanoyl-sn-glycero-3-phosphate + CoA; 1-(9Z-octadecenoyl)-sn-glycero-3-phosphate + (5Z,8Z,11Z,14Z)-eicosatetraenoyl-CoA = 1-(9Z)-octadecenoyl-2-(5Z,8Z,11Z,14Z)-eicosatetraenoyl-sn-glycero-3-phosphate + CoA; 1-(9Z-octadecenoyl)-sn-glycero-3-phosphate + (9Z)-octadecenoyl-CoA = 1,2-di-(9Z-octadecenoyl)-sn-glycero-3-phosphate + CoA; 1-(9Z-octadecenoyl)-sn-glycero-3-phosphate + (9Z,12Z)-octadecadienoyl-CoA = 1-(9Z)-octadecenoyl-2-(9Z,12Z)-octadecadienoyl-sn-glycero-3-phosphate + CoA; 1-(9Z-octadecenoyl)-sn-glycero-3-phosphocholine + (5Z,8Z,11Z,14Z)-eicosatetraenoyl-CoA = 1-(9Z)-octadecenoyl-2-(5Z,8Z,11Z,14Z)-icosatetraenoyl-sn-glycero-3-phosphocholine + CoA; 1-(9Z-octadecenoyl)-sn-glycero-3-phospho-(1D-myo-inositol) + (5Z,8Z,11Z,14Z)-eicosatetraenoyl-CoA = 1-(9Z-octadecenoyl)-2-(5Z,8Z,11Z,14Z-eicosatetraenoyl)-sn-glycero-3-phospho-1D-myo-inositol + CoA; 1-(9Z-octadecenoyl)-sn-glycero-3-phospho-L-serine + (5Z,8Z,11Z,14Z)-eicosatetraenoyl-CoA = 1-(9Z-octadecenoyl)-2-(5Z,8Z,11Z,14Z-eicosatetraenoyl)-sn-glycero-3-phospho-L-serine + CoA; 1-hexadecanoyl-sn-glycero-3-phosphate + (9Z)-octadecenoyl-CoA = 1-hexadecanoyl-2-(9Z-octadecenoyl)-sn-glycero-3-phosphate + CoA; 1-hexadecanoyl-sn-glycero-3-phosphate + (5Z,8Z,11Z,14Z)-eicosatetraenoyl-CoA = 1-hexadecanoyl-2-(5Z,8Z,11Z,14Z-eicosatetraenoyl)-sn-glycero-3-phosphate + CoA; 1-heptadecanoyl-sn-glycero-3-phosphate + (5Z,8Z,11Z,14Z)-eicosatetraenoyl-CoA = 1-heptadecanoyl-2-(5Z,8Z,11Z,14Z)-eicosatetraenoyl-sn-glycero-3-phosphate + CoA; 1-octadecanoyl-sn-glycero-3-phosphate + (9Z)-octadecenoyl-CoA = 1-octadecanoyl-2-(9Z-octadecenoyl)-sn-glycero-3-phosphate + CoA; 1-octadecanoyl-sn-glycero-3-phosphate + (5Z,8Z,11Z,14Z)-eicosatetraenoyl-CoA = 1-octadecanoyl-2-(5Z,8Z,11Z,14Z-eicosatetraenoyl)-sn-glycero-3-phosphate + CoA; 1-(9Z-octadecenoyl)-sn-glycero-3-phosphate + hexadecanoyl-CoA = 1-hexadecanoyl-2-(9Z-octadecenoyl)-sn-glycero-3-phosphate + CoA; 1-O-(9Z-octadecenyl)-sn-glycero-3-phosphate + (5Z,8Z,11Z,14Z)-eicosatetraenoyl-CoA = 1-O-(9Z-octadecenyl)-2-(5Z,8Z,11Z,14Z-eicosatetraenoyl)-sn-glycero-3-phosphate + CoA; a 1-acyl-sn-glycero-3-phospho-(1D-myo-inositol) + (5Z,8Z,11Z,14Z)-eicosatetraenoyl-CoA = a 1-acyl-2-(5Z,8Z,11Z,14Z-eicosatetraenoyl)-sn-glycero-3-phospho-(1D-myo-inositol) + CoA
- 1-acyl-sn-glycerol-3-phosphate acyltransferase beta (EC 2.3.1.51), 2 proteins: a 1-acyl-sn-glycero-3-phosphate + an acyl-CoA = a 1,2-diacyl-sn-glycero-3-phosphate + CoA; 1-(9Z-octadecenoyl)-sn-glycero-3-phosphate + (9Z)-octadecenoyl-CoA = 1,2-di-(9Z-octadecenoyl)-sn-glycero-3-phosphate + CoA; 1-(9Z-octadecenoyl)-sn-glycero-3-phosphate + hexadecanoyl-CoA = 1-(9Z)-octadecenoyl-2-hexadecanoyl-sn-glycero-3-phosphate + CoA; heptadecanoyl-CoA + 1-(9Z-octadecenoyl)-sn-glycero-3-phosphate = 1-(9Z)-octadecenoyl-2-heptadecanoyl-sn-glycero-3-phosphate + CoA; 1-(9Z-octadecenoyl)-sn-glycero-3-phosphate + (9Z,12Z)-octadecadienoyl-CoA = 1-(9Z)-octadecenoyl-2-(9Z,12Z)-octadecadienoyl-sn-glycero-3-phosphate + CoA; 1-(9Z-octadecenoyl)-sn-glycero-3-phosphate + tetradecanoyl-CoA = 1-(9Z)-octadecenoyl-2-tetradecanoyl-sn-glycero-3-phosphate + CoA; pentadecanoyl-CoA + 1-(9Z-octadecenoyl)-sn-glycero-3-phosphate = 1-(9Z)-octadecenoyl-2-pentadecanoyl-sn-glycero-3-phosphate + CoA; 1-hexadecanoyl-sn-glycero-3-phosphate + (9Z)-octadecenoyl-CoA = 1-hexadecanoyl-2-(9Z-octadecenoyl)-sn-glycero-3-phosphate + CoA; 1-tetradecanoyl-sn-glycerol 3-phosphate + (9Z)-octadecenoyl-CoA = 1-tetradecanoyl-2-(9Z)-octadecenoyl-sn-glycero-3-phosphate + CoA; 1-(9Z,12Z,15Z)-octadecatrienoyl-sn-glycero-3-phosphate + (9Z)-octadecenoyl-CoA = 1-(9Z,12Z,15Z)-octadecatrienoyl-2-(9Z)-octadecenoyl-sn-glycero-3-phosphate + CoA; 1-(6Z,9Z,12Z-octadecatrienoyl)-sn-glycero-3-phosphate + (9Z)-octadecenoyl-CoA = (6Z,9Z,12Z)-octadecatrienoyl-2-(9Z)-octadecenoyl-sn-glycero-3-phosphate + CoA; 1-eicosanoyl-sn-glycero-3-phosphate + (9Z)-octadecenoyl-CoA = 1-eicosanoyl-2-(9Z)-octadecenoyl-sn-glycero-3-phosphate + CoA; 1-hexadecanoyl-sn-glycero-3-phosphate + octadecanoyl-CoA = 1-hexadecanoyl-2-octadecanoyl-sn-glycero-3-phosphate + CoA; 1-hexadecanoyl-sn-glycero-3-phosphate + (5Z,8Z,11Z,14Z)-eicosatetraenoyl-CoA = 1-hexadecanoyl-2-(5Z,8Z,11Z,14Z-eicosatetraenoyl)-sn-glycero-3-phosphate + CoA; 1-hexadecanoyl-sn-glycero-3-phosphate + hexadecanoyl-CoA = 1,2-dihexadecanoyl-sn-glycero-3-phosphate + CoA; 1-hexadecanoyl-sn-glycero-3-phosphate + tetradecanoyl-CoA = 1-hexadecanoyl-2-tetradecanoyl-sn-glycero-3-phosphate + CoA; (11Z)-octadecenoyl-CoA + 1-(9Z-octadecenoyl)-sn-glycero-3-phosphate = 1-(9Z)-octadecenoyl-2-(11Z)-octadecenoyl-sn-glycero-3-phosphate + CoA
- 1-acyl-sn-glycerol-3-phosphate acyltransferase epsilon (EC 2.3.1.51), 2 proteins: a 1-acyl-sn-glycero-3-phosphate + an acyl-CoA = a 1,2-diacyl-sn-glycero-3-phosphate + CoA; 1-(9Z-octadecenoyl)-sn-glycero-3-phosphate + tetradecanoyl-CoA = 1-(9Z)-octadecenoyl-2-tetradecanoyl-sn-glycero-3-phosphate + CoA; pentadecanoyl-CoA + 1-(9Z-octadecenoyl)-sn-glycero-3-phosphate = 1-(9Z)-octadecenoyl-2-pentadecanoyl-sn-glycero-3-phosphate + CoA; 1-(9Z-octadecenoyl)-sn-glycero-3-phosphate + octadecanoyl-CoA = 1-(9Z-octadecenoyl)-2-octadecanoyl-sn-glycero-3-phosphate + CoA; nonadecanoyl-CoA + 1-(9Z-octadecenoyl)-sn-glycero-3-phosphate = 1-(9Z)-octadecenoyl-2-nonadecanoyl-sn-glycero-3-phosphate + CoA; 1-(9Z-octadecenoyl)-sn-glycero-3-phosphoethanolamine + (9Z)-octadecenoyl-CoA = 1,2-di-(9Z-octadecenoyl)-sn-glycero-3-phosphoethanolamine + CoA; 1-(9Z-octadecenoyl)-sn-glycero-3-phosphocholine + (9Z)-octadecenoyl-CoA = 1,2-di-(9Z-octadecenoyl)-sn-glycero-3-phosphocholine + CoA; 1-(9Z-octadecenoyl)-sn-glycero-3-phospho-(1D-myo-inositol) + (5Z,8Z,11Z,14Z)-eicosatetraenoyl-CoA = 1-(9Z-octadecenoyl)-2-(5Z,8Z,11Z,14Z-eicosatetraenoyl)-sn-glycero-3-phospho-1D-myo-inositol + CoA; 1-(9Z-octadecenoyl)-sn-glycero-3-phospho-L-serine + (9Z)-octadecenoyl-CoA = 1,2-di-(9Z)-octadecenoyl-sn-glycero-3-phospho-L-serine + CoA; 1-(9Z-octadecenoyl)-sn-glycero-3-phospho-L-serine + (5Z,8Z,11Z,14Z)-eicosatetraenoyl-CoA = 1-(9Z-octadecenoyl)-2-(5Z,8Z,11Z,14Z-eicosatetraenoyl)-sn-glycero-3-phospho-L-serine + CoA; 1-hexadecanoyl-sn-glycero-3-phosphate + (9Z)-octadecenoyl-CoA = 1-hexadecanoyl-2-(9Z-octadecenoyl)-sn-glycero-3-phosphate + CoA; 1-heptadecanoyl-sn-glycero-3-phosphate + (9Z)-octadecenoyl-CoA = 1-heptadecanoyl-2-(9Z)-octadecenoyl-sn-glycero-3-phosphate + CoA; 1-(5Z,8Z,11Z,14Z-eicosatetraenoyl)-sn-glycero-3-phosphate + (9Z)-octadecenoyl-CoA = 1-(5Z,8Z,11Z,14Z)-eicosatetraenoyl-2-(9Z)-octadecenoyl-sn-glycero-3-phosphate + CoA; 1-octadecanoyl-sn-glycero-3-phosphate + (9Z)-octadecenoyl-CoA = 1-octadecanoyl-2-(9Z-octadecenoyl)-sn-glycero-3-phosphate + CoA; 1-(9Z-octadecenoyl)-sn-glycero-3-phosphate + (5Z,8Z,11Z,14Z)-eicosatetraenoyl-CoA = 1-(9Z)-octadecenoyl-2-(5Z,8Z,11Z,14Z)-eicosatetraenoyl-sn-glycero-3-phosphate + CoA; heptadecanoyl-CoA + 1-(9Z-octadecenoyl)-sn-glycero-3-phosphate = 1-(9Z)-octadecenoyl-2-heptadecanoyl-sn-glycero-3-phosphate + CoA; 1-(9Z-octadecenoyl)-sn-glycero-3-phosphocholine + (5Z,8Z,11Z,14Z)-eicosatetraenoyl-CoA = 1-(9Z)-octadecenoyl-2-(5Z,8Z,11Z,14Z)-icosatetraenoyl-sn-glycero-3-phosphocholine + CoA; 1-(9Z-octadecenoyl)-sn-glycero-3-phosphate + (9Z)-octadecenoyl-CoA = 1,2-di-(9Z-octadecenoyl)-sn-glycero-3-phosphate + CoA; 1-(9Z-octadecenoyl)-sn-glycero-3-phosphate + hexadecanoyl-CoA = 1-hexadecanoyl-2-(9Z-octadecenoyl)-sn-glycero-3-phosphate + CoA
- Probable 1-acyl-sn-glycerol-3-phosphate acyltransferase (EC 2.3.1.51), 2 proteins: a 1-acyl-sn-glycero-3-phosphate + an acyl-CoA = a 1,2-diacyl-sn-glycero-3-phosphate + CoA
- 1-acyl-sn-glycerol-3-phosphate acyltransferase LPAT1, chloroplastic (EC 2.3.1.51, 2.3.1.n4), 1 protein: a fatty acyl-[ACP] + a 1-acyl-sn-glycero-3-phosphate = a 1,2-diacyl-sn-glycero-3-phosphate + holo-[ACP]; a 1-acyl-sn-glycero-3-phosphate + an acyl-CoA = a 1,2-diacyl-sn-glycero-3-phosphate + CoA
- 1-acyl-sn-glycerol-3-phosphate acyltransferase 3 (EC 2.3.1.51), 1 protein: a 1-acyl-sn-glycero-3-phosphate + an acyl-CoA = a 1,2-diacyl-sn-glycero-3-phosphate + CoA
- Probable 1-acyl-sn-glycerol-3-phosphate acyltransferase 4 (EC 2.3.1.51), 1 protein: a 1-acyl-sn-glycero-3-phosphate + an acyl-CoA = a 1,2-diacyl-sn-glycero-3-phosphate + CoA
- Probable 1-acyl-sn-glycerol-3-phosphate acyltransferase 5 (EC 2.3.1.51), 1 protein: a 1-acyl-sn-glycero-3-phosphate + an acyl-CoA = a 1,2-diacyl-sn-glycero-3-phosphate + CoA
- 1-acyl-sn-glycerol-3-phosphate acyltransferase (EC 2.3.1.23, 2.3.1.51, 2.3.1.n7), 1 protein: a 1-acyl-sn-glycero-3-phosphate + an acyl-CoA = a 1,2-diacyl-sn-glycero-3-phosphate + CoA; a 1-acyl-sn-glycero-3-phosphocholine + an acyl-CoA = a 1,2-diacyl-sn-glycero-3-phosphocholine + CoA; a 1-acyl-sn-glycero-3-phosphoethanolamine + an acyl-CoA = a 1,2-diacyl-sn-glycero-3-phosphoethanolamine + CoA; 1-hexadecanoyl-sn-glycero-3-phosphate + (9Z)-octadecenoyl-CoA = 1-hexadecanoyl-2-(9Z-octadecenoyl)-sn-glycero-3-phosphate + CoA; 1-octadecanoyl-sn-glycero-3-phosphate + (9Z)-octadecenoyl-CoA = 1-octadecanoyl-2-(9Z-octadecenoyl)-sn-glycero-3-phosphate + CoA; 1-(9Z-octadecenoyl)-sn-glycero-3-phospho-L-serine + (9Z)-octadecenoyl-CoA = 1,2-di-(9Z)-octadecenoyl-sn-glycero-3-phospho-L-serine + CoA; a 1-acyl-sn-glycero-3-phospho-(1D-myo-inositol) + (9Z)-octadecenoyl-CoA = a 1-acyl-2-(9Z-octadecenoyl)-sn-glycero-3-phospho-(1D-myo-inositol) + CoA; 1-heptadecanoyl-sn-glycero-3-phosphate + (9Z)-octadecenoyl-CoA = 1-heptadecanoyl-2-(9Z)-octadecenoyl-sn-glycero-3-phosphate + CoA; 1-heptadecanoyl-sn-glycero-3-phosphate + dodecanoyl-CoA = 1-heptadecanoyl-2-dodecanoyl-sn-glycero-3-phosphate + CoA; 1-heptadecanoyl-sn-glycero-3-phosphate + tetradecanoyl-CoA = 1-heptadecanoyl-2-tetradecanoyl-sn-glycero-3-phosphate + CoA
- Putative 1-acyl-sn-glycerol-3-phosphate acyltransferase acl-1 (EC 2.3.1.51), 1 protein: a 1-acyl-sn-glycero-3-phosphate + an acyl-CoA = a 1,2-diacyl-sn-glycero-3-phosphate + CoA
- Putative 1-acyl-sn-glycerol-3-phosphate acyltransferase acl-12 (EC 2.3.1.51), 1 protein: a 1-acyl-sn-glycero-3-phosphate + an acyl-CoA = a 1,2-diacyl-sn-glycero-3-phosphate + CoA
- Putative 1-acyl-sn-glycerol-3-phosphate acyltransferase acl-2 (EC 2.3.1.51), 1 protein: a 1-acyl-sn-glycero-3-phosphate + an acyl-CoA = a 1,2-diacyl-sn-glycero-3-phosphate + CoA
- 1-acyl-sn-glycerol-3-phosphate acyltransferase (EC 2.3.1.51, 2.3.1.n4), 1 protein: a 1-acyl-sn-glycero-3-phosphate + an acyl-CoA = a 1,2-diacyl-sn-glycero-3-phosphate + CoA; a fatty acyl-[ACP] + a 1-acyl-sn-glycero-3-phosphate = a 1,2-diacyl-sn-glycero-3-phosphate + holo-[ACP]
- 1-acyl-sn-glycerol-3-phosphate acyltransferase BAT2, chloroplastic (EC 2.3.1.51, 2.3.1.n4), 1 protein: a fatty acyl-[ACP] + a 1-acyl-sn-glycero-3-phosphate = a 1,2-diacyl-sn-glycero-3-phosphate + holo-[ACP]; a 1-acyl-sn-glycero-3-phosphate + an acyl-CoA = a 1,2-diacyl-sn-glycero-3-phosphate + CoA
- 1-acyl-sn-glycerol-3-phosphate acyltransferase CHLREDRAFT_174358 (EC 2.3.1.51), 1 protein: a 1-acyl-sn-glycero-3-phosphate + an acyl-CoA = a 1,2-diacyl-sn-glycero-3-phosphate + CoA
- 1-acyl-sn-glycerol-3-phosphate acyltransferase PLS1 (EC 2.3.1.51), 1 protein: a 1-acyl-sn-glycero-3-phosphate + an acyl-CoA = a 1,2-diacyl-sn-glycero-3-phosphate + CoA
Step 3 of 3:
- Phosphatidate cytidylyltransferase (EC 2.7.7.41), 40 proteins: a 1,2-diacyl-sn-glycero-3-phosphate + CTP + H(+) = a CDP-1,2-diacyl-sn-glycerol + diphosphate
- Phosphatidate cytidylyltransferase, mitochondrial (EC 2.7.7.41), 12 proteins: a 1,2-diacyl-sn-glycero-3-phosphate + CTP + H(+) = a CDP-1,2-diacyl-sn-glycerol + diphosphate
- Phosphatidate cytidylyltransferase 2 (EC 2.7.7.41), 5 proteins: a 1,2-diacyl-sn-glycero-3-phosphate + CTP + H(+) = a CDP-1,2-diacyl-sn-glycerol + diphosphate; 1-octadecanoyl-2-(5Z,8Z,11Z,14Z-eicosatetraenoyl)-sn-glycero-3-phosphate + CTP + H(+) = 1-octadecanoyl-2-(5Z,8Z,11Z,14Z-eicosatetraenoyl)-sn-glycero-3-cytidine-5'-diphosphate + diphosphate; 1-octadecanoyl-2-(9Z,12Z-octadecadienoyl)-sn-glycero-3-phosphate + CTP + H(+) = 1-octadecanoyl-2-(9Z,12Z-octadecadienoyl)-sn-glycero-3-cytidine-5'-diphosphate + diphosphate; 1-hexadecanoyl-2-(5Z,8Z,11Z,14Z-eicosatetraenoyl)-sn-glycero-3-phosphate + CTP + H(+) = 1-hexadecanoyl-2-(5Z,8Z,11Z,14Z-eicosatetraenoyl)-sn-glycero-3-cytidine-5'-diphosphate + diphosphate; 1,2-di-(5Z,8Z,11Z,14Z)-eicosatetraenoyl-sn-glycero-3-phosphate + CTP + H(+) = 1,2-di-(5Z,8Z,11Z,14Z-eicosatetraenoyl)-sn-glycero-3-cytidine-5'-diphosphate + diphosphate; 1-octadecanoyl-2-(9Z-octadecenoyl)-sn-glycero-3-phosphate + CTP + H(+) = 1-octadecanoyl-2-(9Z-octadecenoyl)-sn-glycero-3-cytidine-5'-diphosphate + diphosphate; 1-octadecanoyl-2-(4Z,7Z,10Z,13Z,16Z,19Z-docosahexaenoyl)-sn-glycero-3-phosphate + CTP + H(+) = 1-octadecanoyl-2-(4Z,7Z,10Z,13Z,16Z,19Z-docosahexaenoyl)-sn-glycero-3-cytidine-5'-diphosphate + diphosphate; 1,2-di-(9Z,12Z-octadecadienoyl)-sn-glycero-3-phosphate + CTP + H(+) = 1,2-di-(9Z,12Z-octadecadienoyl)-sn-glycero-3-cytidine-5'-diphosphate + diphosphate; 1,2-di-(9Z-octadecenoyl)-sn-glycero-3-phosphate + CTP + H(+) = 1,2-di-(9Z-octadecenoyl)-sn-glycero-3-cytidine-5'-diphosphate + diphosphate
- Phosphatidate cytidylyltransferase 1 (EC 2.7.7.41), 5 proteins: a 1,2-diacyl-sn-glycero-3-phosphate + CTP + H(+) = a CDP-1,2-diacyl-sn-glycerol + diphosphate; 1-octadecanoyl-2-(5Z,8Z,11Z,14Z-eicosatetraenoyl)-sn-glycero-3-phosphate + CTP + H(+) = 1-octadecanoyl-2-(5Z,8Z,11Z,14Z-eicosatetraenoyl)-sn-glycero-3-cytidine-5'-diphosphate + diphosphate; 1-octadecanoyl-2-(9Z,12Z-octadecadienoyl)-sn-glycero-3-phosphate + CTP + H(+) = 1-octadecanoyl-2-(9Z,12Z-octadecadienoyl)-sn-glycero-3-cytidine-5'-diphosphate + diphosphate; 1-hexadecanoyl-2-(5Z,8Z,11Z,14Z-eicosatetraenoyl)-sn-glycero-3-phosphate + CTP + H(+) = 1-hexadecanoyl-2-(5Z,8Z,11Z,14Z-eicosatetraenoyl)-sn-glycero-3-cytidine-5'-diphosphate + diphosphate; 1,2-di-(5Z,8Z,11Z,14Z)-eicosatetraenoyl-sn-glycero-3-phosphate + CTP + H(+) = 1,2-di-(5Z,8Z,11Z,14Z-eicosatetraenoyl)-sn-glycero-3-cytidine-5'-diphosphate + diphosphate; 1-octadecanoyl-2-(9Z-octadecenoyl)-sn-glycero-3-phosphate + CTP + H(+) = 1-octadecanoyl-2-(9Z-octadecenoyl)-sn-glycero-3-cytidine-5'-diphosphate + diphosphate; 1-octadecanoyl-2-(4Z,7Z,10Z,13Z,16Z,19Z-docosahexaenoyl)-sn-glycero-3-phosphate + CTP + H(+) = 1-octadecanoyl-2-(4Z,7Z,10Z,13Z,16Z,19Z-docosahexaenoyl)-sn-glycero-3-cytidine-5'-diphosphate + diphosphate; 1,2-di-(9Z,12Z-octadecadienoyl)-sn-glycero-3-phosphate + CTP + H(+) = 1,2-di-(9Z,12Z-octadecadienoyl)-sn-glycero-3-cytidine-5'-diphosphate + diphosphate; 1,2-di-(9Z-octadecenoyl)-sn-glycero-3-phosphate + CTP + H(+) = 1,2-di-(9Z-octadecenoyl)-sn-glycero-3-cytidine-5'-diphosphate + diphosphate
- Putative phosphatidate cytidylyltransferase (EC 2.7.7.41), 3 proteins: a 1,2-diacyl-sn-glycero-3-phosphate + CTP + H(+) = a CDP-1,2-diacyl-sn-glycerol + diphosphate
- Phosphatidate cytidylyltransferase 3 (EC 2.7.7.41), 1 protein: a 1,2-diacyl-sn-glycero-3-phosphate + CTP + H(+) = a CDP-1,2-diacyl-sn-glycerol + diphosphate
- Phosphatidate cytidylyltransferase 4, chloroplastic (EC 2.7.7.41), 1 protein: a 1,2-diacyl-sn-glycero-3-phosphate + CTP + H(+) = a CDP-1,2-diacyl-sn-glycerol + diphosphate
- Phosphatidate cytidylyltransferase 5, chloroplastic (EC 2.7.7.41), 1 protein: a 1,2-diacyl-sn-glycero-3-phosphate + CTP + H(+) = a CDP-1,2-diacyl-sn-glycerol + diphosphate
- Probable phosphatidate cytidylyltransferase (EC 2.7.7.41), 1 protein: a 1,2-diacyl-sn-glycero-3-phosphate + CTP + H(+) = a CDP-1,2-diacyl-sn-glycerol + diphosphate
- Phosphatidate cytidylyltransferase, photoreceptor-specific (EC 2.7.7.41), 1 protein: a 1,2-diacyl-sn-glycero-3-phosphate + CTP + H(+) = a CDP-1,2-diacyl-sn-glycerol + diphosphate

Pathway: CDP-diacylglycerol biosynthesis (phospholipid metabolism).
